Reaction: D-Galactose + Monogalactosyldiacylglycerol (1-(9Z,12Z)-octadecadienoyl,2-(9Z)-hexadecenoyl, 18:2(9Z,12Z)/16:1(9Z)) = Digalactosyldiacylglycerol (1-(9Z,12Z)-octadecadienoyl,2-(9Z)-hexadecenoyl, 18:2(9Z,12Z)/16:1(9Z)) + H2O
Not balanced or not checked.

The same reaction in each source database:
- BiGG: D-Galactose + Monogalactosyldiacylglycerol (1-(9Z,12Z)-octadecadienoyl,2-(9Z)-hexadecenoyl, 18:2(9Z,12Z)/16:1(9Z)) = Digalactosyldiacylglycerol (1-(9Z,12Z)-octadecadienoyl,2-(9Z)-hexadecenoyl, 18:2(9Z,12Z)/16:1(9Z)) + H2O H2O

Names: Digalactosyl-diacylglycerol galactohydrolase (18:2(9Z,12Z)/16:1(9Z))

Source identifiers: BiGG DGDGGH1829Z12Z1619Z
MetaNetX MNXR97287
